Matn2 (MGI:MGI:109613)
Organism: Mus musculus
Type: Gene Ontology causal activity model

Annotated activities:
- Matn2 acts causally upstream of or within glial cell migration [direct assay: PMID 19295126]
- Matn2 acts causally upstream of or within neuron projection development [direct assay: PMID 19295126]
- Matn2 acts causally upstream of or within dendrite regeneration [mutant phenotype: PMID 19295126]
- Matn2 acts causally upstream of or within neuron migration [direct assay: PMID 19295126]
- Matn2 acts causally upstream of or within response to axon injury [mutant phenotype: PMID 19295126]
- Matn2 acts causally upstream of or within axon guidance [genetic interaction: PMID 19295126]
Other statements:
- Matn2 (located in basement membrane) [direct assay: PMID 19295126]
- Matn2 (located in extracellular matrix) [direct assay: PMID 11102754]